A KEGG ortholog group

Reactions catalysed
GDP-4-dehydro-6-deoxy-D-mannose + L-Glutamate <=> GDP-4-dehydro-3,6-dideoxy-alpha-D-mannose + 2-Oxoglutarate + Ammonia (R11409)

Pathways
O-Antigen nucleotide sugar biosynthesis (map00541)
Metabolic pathways (map01100)
Biosynthesis of nucleotide sugars (map01250)

Modules
GDP-L-Col biosynthesis, GDP-Man => GDP-L-Col (M01017)

Functional classification
Enzymes > 4. Lyases > 4.2  Carbon-oxygen lyases > 4.2.1  Hydro-lyases > 4.2.1.168  this ortholog

Name of this ortholog: GDP-4-dehydro-6-deoxy-alpha-D-mannose 3-dehydratase
KEGG ortholog K21131
Symbol: colD
EC: 4.2.1.168

Cross-references
COG: COG0399

References
Alam J et al. Biosynthesis of colitose: expression, purification, and mechanistic characterization of GDP-4-keto-6-deoxy-D-mannose-3-dehydrase (ColD) and GDP-L-colitose synthase (ColC). Biochemistry 43:16450-60 (2004) doi:10.1021/bi0483763
